Regulator: cis-(z)-Flupenthixol
Type: chemical
Organism: Homo sapiens
Identifier: CHEBI:10454

Targets:
cis-(z)-Flupenthixol (chemical) down-regulates the activity of DRD3 by chemical inhibition. PMID 8301582